cold-shock protein CspD (cspD, PA2622)

Organism: Pseudomonas aeruginosa PAO1
Location: Cytoplasmic
General function: regulation of transcription, DNA-templated, response to stimulus
Specific function: DNA binding, nucleic acid binding